Regulated entity: 2-phosphonato-D-glycerate(3-)
Type: small molecule
Organism: Homo sapiens
Identifier: CHEBI:58289

Curated causal relations that act on it:
1. PGAM (protein family: PGAM2, PGAM1) up-regulates the quantity of 2-phosphonato-D-glycerate(3-) (small molecule) by chemical modification.
  Evidence (PMID 24786789; Homo sapiens): Phosphoglycerate mutase (PGAM) is a glycolytic enzyme that catalyzes the reversible conversion of 3-phosphoglycerate (3-PG) to 2-phosphoglycerate (2-PG; ref. 4). Human genome contains two PGAM genes, PGAM1 (also known as PGAM-B), which is expressed in brain and most other tissues, and PGAM2 (also known as PGAM-M), which is highly expressed in muscle.
2. PGAM1 (Phosphoglycerate mutase 1) up-regulates the quantity of 2-phosphonato-D-glycerate(3-) (small molecule) by chemical modification.
  Evidence (PMID 24786789; Homo sapiens): Phosphoglycerate mutase (PGAM) is a glycolytic enzyme that catalyzes the reversible conversion of 3-phosphoglycerate (3-PG) to 2-phosphoglycerate (2-PG; ref. 4). Human genome contains two PGAM genes, PGAM1 (also known as PGAM-B), which is expressed in brain and most other tissues, and PGAM2 (also known as PGAM-M), which is highly expressed in muscle.
3. PGAM2 (Phosphoglycerate mutase 2) up-regulates the quantity of 2-phosphonato-D-glycerate(3-) (small molecule) by chemical modification.
  Evidence (PMID 24786789; Homo sapiens): Phosphoglycerate mutase (PGAM) is a glycolytic enzyme that catalyzes the reversible conversion of 3-phosphoglycerate (3-PG) to 2-phosphoglycerate (2-PG; ref. 4). Human genome contains two PGAM genes, PGAM1 (also known as PGAM-B), which is expressed in brain and most other tissues, and PGAM2 (also known as PGAM-M), which is highly expressed in muscle.
4. 3-phosphonato-D-glycerate(3-) (small molecule) up-regulates the quantity of 2-phosphonato-D-glycerate(3-) (small molecule) as its precursor.
  Evidence (PMID 24786789; Homo sapiens): Phosphoglycerate mutase (PGAM) is a glycolytic enzyme that catalyzes the reversible conversion of 3-phosphoglycerate (3-PG) to 2-phosphoglycerate (2-PG; ref. 4). Human genome contains two PGAM genes, PGAM1 (also known as PGAM-B), which is expressed in brain and most other tissues, and PGAM2 (also known as PGAM-M), which is highly expressed in muscle.
5. ENO1 (Alpha-enolase) down-regulates the quantity of 2-phosphonato-D-glycerate(3-) (small molecule) by chemical modification.
  Evidence (PMID 29767008; Homo sapiens): Alpha-enolase (ENO1), also known as 2-phospho-D-glycerate hydrolase, is a metalloenzyme that catalyzes the conversion of 2-phosphoglyceric acid to phosphoenolpyruvic acid in the glycolytic pathway. Subsequent studies have shown that three types of enolase isoenzymes exist in mammals: α-enolase (ENO1) is present in almost all mature tissues; β-enolase (ENO3) exists primarily in muscle tissues; and γ-enolase (ENO2) occurs mainly in nervous and neuroendocrine tissues. All enolases are composed of two identical subunits.
6. ENO2 (Gamma-enolase) down-regulates the quantity of 2-phosphonato-D-glycerate(3-) (small molecule) by chemical modification.
  Evidence (PMID 29767008; Homo sapiens): Alpha-enolase (ENO1), also known as 2-phospho-D-glycerate hydrolase, is a metalloenzyme that catalyzes the conversion of 2-phosphoglyceric acid to phosphoenolpyruvic acid in the glycolytic pathway. Subsequent studies have shown that three types of enolase isoenzymes exist in mammals: α-enolase (ENO1) is present in almost all mature tissues; β-enolase (ENO3) exists primarily in muscle tissues; and γ-enolase (ENO2) occurs mainly in nervous and neuroendocrine tissues. All enolases are composed of two identical subunits.
7. ENO3 (Beta-enolase) down-regulates the quantity of 2-phosphonato-D-glycerate(3-) (small molecule) by chemical modification.
  Evidence (PMID 29767008; Homo sapiens): Alpha-enolase (ENO1), also known as 2-phospho-D-glycerate hydrolase, is a metalloenzyme that catalyzes the conversion of 2-phosphoglyceric acid to phosphoenolpyruvic acid in the glycolytic pathway. Subsequent studies have shown that three types of enolase isoenzymes exist in mammals: α-enolase (ENO1) is present in almost all mature tissues; β-enolase (ENO3) exists primarily in muscle tissues; and γ-enolase (ENO2) occurs mainly in nervous and neuroendocrine tissues. All enolases are composed of two identical subunits.
8. Enolase (protein family: ENO1, ENO2, ENO3) down-regulates the quantity of 2-phosphonato-D-glycerate(3-) (small molecule) by chemical modification.
  Evidence (PMID 29767008; Homo sapiens): Alpha-enolase (ENO1), also known as 2-phospho-D-glycerate hydrolase, is a metalloenzyme that catalyzes the conversion of 2-phosphoglyceric acid to phosphoenolpyruvic acid in the glycolytic pathway. Subsequent studies have shown that three types of enolase isoenzymes exist in mammals: α-enolase (ENO1) is present in almost all mature tissues; β-enolase (ENO3) exists primarily in muscle tissues; and γ-enolase (ENO2) occurs mainly in nervous and neuroendocrine tissues. All enolases are composed of two identical subunits.